SHB
Organism: Homo sapiens
Modification: phosphorylation
Protein name: SH2 domain-containing adapter protein B

Substrates and sites (the sources may list a subunit or partner of the modifying enzyme):
1. FGFR1: Tyr675 [HPRD, KEA; PMID 12181353, 7516330, 8622701, 9880324]; Tyr677 [HPRD, KEA; PMID 12181353, 7516330, 8622701, 9880324]; Tyr730 [HPRD; PMID 12181353, 7516330, 8622701]; Tyr764 [HPRD, KEA; PMID 12181353, 7516330, 8622701, 9880324]; Tyr797 [HPRD, PhosphoSite, phosphoELM]